AP2S1 (adaptor-related protein complex 2, sigma 1 subunit)
Signalling relations curated in SPIKE. Organism: Homo sapiens.

Interacts with: POLQ (IP) [PMID 17353931]; AP2A1 (IP) [PMID 16189514]; GRB2 [PMID 12577067]; AP2M1 (IP) [PMID 16713569]; RAB25 (IP) [PMID 17353931]; PAK5 (IP) [PMID 17353931]; AP2B1 (IP) [PMID 16189514]; KHK (IP) [PMID 17353931]